Pathway: selenocysteinyl-tRNA(Sec) biosynthesis
Organism: Aeromonas hydrophila subsp. hydrophila (strain ATCC 7966 / DSM 30187 / BCRC 13018 / CCUG 14551 / JCM 1027 / KCTC 2358 / NCIMB 9240 / NCTC 8049)

Class: Aminoacyl-tRNA biosynthesis

Sub-pathway: L-seryl-tRNA(Sec) from L-serine and tRNA(Sec)
Step 1 of 1: Serine--tRNA ligase, gene serS (AHA_1868), UniProt A0KJE8, EC 6.1.1.11
  tRNA(Ser) + L-serine + ATP = L-seryl-tRNA(Ser) + AMP + diphosphate + H(+) [RHEA:12292]
  tRNA(Sec) + L-serine + ATP = L-seryl-tRNA(Sec) + AMP + diphosphate + H(+) [RHEA:42580]
  Location: Cytoplasm
  Evidence for the pathway: by sequence model
